lncRNA: RRP1B (ribosomal RNA processing 1B)
Species: Homo sapiens
Database: OmniPath curated lncRNA targets

Targets, direction not stated (3):
- TRIM28 (tripartite motif containing 28): LncRNADisease; PMID 19710015
- PARP1 (poly(ADP-ribose) polymerase 1): LncRNADisease; PMID 19710015
- YBX3 (Y-box binding protein 3): LncRNADisease; PMID 19710015
